A glycan

[Properties]
- Mass: 502.4
- Composition: (Gal)1 (Glc)1 (S)2

Name of this glycan: (Gal)1 (Glc)1 (S)2
KEGG glycan G10297

[Cross-references]
- CCSD
- GlyTouCan: G91086ZX
- JCGGDB: JCGG-STR015279
